Organism: Homo sapiens

Regulation collected from pathway and interaction resources:
Binding partners, no direction known: RAB6A [HPRD, HuRI, IntAct, SPIKE; PMID 16189514, 25416956]

Intercellular roles and location: intracellular

Target: PMM1
Identifier: Q92871
Protein name: Phosphomannomutase 1